EC 2.4.1.243: 6G-fructosyltransferase (BRENDA)
Reaction: [1-beta-D-fructofuranosyl-(2->1)-]m+1-alpha-D-glucopyranoside + [1-beta-D-fructofuranosyl-(2->1)-]n-alpha-D-glucopyranoside = [1-beta-D-fructofuranosyl-(2->1)-]m-alpha-D-glucopyranoside + [1-beta-D-fructofuranosyl-(2->1)-]n-beta-D-fructofuranosyl-(2->6)-alpha-D-glucopyranoside (m > 0; n >
Class: Transferases > Glycosyltransferases > Hexosyltransferases
Synonyms: 6(G)-fructosyltransferase/2,1-fructan:2,1-fructan 1-fructosyltransferase, 6G-FFT, 6G-FFT/1-FFT, 6G-FFT1, 6G-FFT2, AoFT1, Atq6G-FFT-1, Atq6G-FFT-2, fructan-fructan 6G-fructosyltransferase, fructan: fructan 6G-fructosyltransferase, fructan:fructan 6G-fructosyltransferase, fructan:fructan 6G-fructosyltransferase/fructan:fructan 1-fructosyltransferase

Protein in Allium cepa: enzyme activity increases progrossively at 10°C and at 20°C during the first four months of storage and remains stable during the following two months. Acitivity at 10°C is slightly higher than at 20°C [Benkeblia 2003]; studied in [Fujishima 2005]; cv. Tenshin, enzyme activity remains stable during 16 weeks of storage at 15°C, but decreases thereafter and increases during week 23 and 24 to almost original level [Benkeblia 2005]; expression in Nicotiana tabacum [Ritsema 2003]; P92916 (expression in Cichorium intybus and Nicotiana tabacum) [Vijn 1997]; P92916 [Ritsema 2004, Ritsema 2005]; P92916 (bifunctional 6(G)-fructosyltransferase/2,1-fructan:2,1-fructan 1-fructosyltransferase) [Gadegaard 2008]
Natural substrates and products in Allium cepa: plays an important role in the synthesis of inulin and inulinneo-series fructo-oligosaccharides [Fujishima 2005]
Substrates and products in Allium cepa: 1F(1-beta-D-fructofuranosyl)2 sucrose + sucrose -> 1F,6G-di-beta-D-fructofuranosylsucrose + ? (i.e. nystose) [Fujishima 2005]; 1F(1-beta-D-fructofuranosyl)3 sucrose + sucrose -> 1F,6G-di-beta-D-fructofuranosylsucrose + ? (i.e. fructosyl nystose) [Fujishima 2005]; 1F(1-beta-D-fructofuranosyl)sucrose + sucrose -> 1F,6G-di-beta-D-fructofuranosylsucrose + ? (i.e. 1-kestose) [Fujishima 2005]; neokestose + sucrose -> 1F,6G-di-beta-D-fructofuranosylsucrose + ? [Fujishima 2005]; sucrose + sucrose -> 1F,6G-di-beta-D-fructofuranosylsucrose + ? [Fujishima 2005]; 1-kestose + sucrose -> 1,1-kestotetraose + 1G-kestotetraose + 6G-kestotetraose (product: prolonged incubation produces a complex fructan series with a higher degree of polymerization) [Ritsema 2003]; 1-kestose + 3 sucrose -> 3 neokestose + H2O (product: plus fructans of the inulin neoseries with a degree of polymerization up to six) [Vijn 1997]; 1-kestose + 3 sucrose -> 3 neokestose + H2O [Gadegaard 2008]
Activators (+) in Allium cepa: sodium deoxycholate (1 mM, 209% of initial activity) [Fujishima 2005]; Triton X-100 (1 mM, 160% of initial activity) [Fujishima 2005]; Tween-80 (1mM, 171% of initial activity) [Fujishima 2005]
Inhibitors (-) in Allium cepa: Ag+ (1 mM, no residual activity) [Fujishima 2005]; Hg2+ (1 mM, no residual activity) [Fujishima 2005]; p-chloromercuribenzoate (0.1 mM, 2.5% residual activity) [Fujishima 2005]; Sodium dodecyl sulfate (1 mM, 48% residual activity) [Fujishima 2005]
KM in Allium cepa: 88 mM for 1F(1-beta-D-fructofuranosyl)sucrose (pH 5.7, 30°C) [Fujishima 2005]; 310 mM for 1F(1-beta-D-fructofuranosyl)2 sucrose (pH 5.7, 30°C) [Fujishima 2005]
Specific activity in Allium cepa: 26.54 µmol/min/mg (pH 5.68, 30°C) [Fujishima 2005]
Localisation in Allium cepa: vacuole [Vijn 1997]
Source tissue in Allium cepa: bulb [Fujishima 2005]; shoot (induction by light) [Vijn 1997]
Variants in Allium cepa: exchange of N-terminal 36 amino acids with those of sucrose:sucrose 1-fructosyltransferase and vacuolar invertase. The latter two enzyme no longer used sucrose as a substrate, but were able to use 1-kestose [Ritsema 2004]; N84A/S87N (prefers synthesis of beta(2-1) linkages) [Ritsema 2004]; S87N (substrate and product specifitxy like wild-type) [Ritsema 2004]; N84A (preferred addition of fructose to a terminal fructose instead of terminal glucose, producing inulin-type fructans) [Ritsema 2005]; N84G (no enzymic activity) [Ritsema 2005]; N84Q (preferred addition of fructose to a terminal fructose instead of terminal glucose, producing inulin-type fructans) [Ritsema 2005]; N84S (preferred addition of fructose to a terminal fructose instead of terminal glucose, producing inulin-type fructans) [Ritsema 2005]; N84Y (no enzymic activity) [Ritsema 2005]; S87D (no change in substrate or product specificity) [Ritsema 2005]; S87N (no change in substrate or product specificity) [Ritsema 2005]
Subunits in Allium cepa: x * 52000, x * 25000, SDS-PAGE [Fujishima 2005]; N-terminal amino acid sequence of 52000 Da polypeptide and of 25000 Da polypeptide [Fujishima 2005]
Molecular weight in Allium cepa: 25000 Da (x * 52000, x * 25000, SDS-PAGE) [Fujishima 2005]; 52000 Da (x * 52000, x * 25000, SDS-PAGE) [Fujishima 2005]; 66000 Da (gel filtration) [Fujishima 2005]
pH optimum in Allium cepa: 5.7 [Fujishima 2005]
pH range in Allium cepa: 5.4-6.3 (more than 80% of maximum activity within this range) [Fujishima 2005]
pH stability in Allium cepa: 5.3-6.3 (30°C, stable for 30 min) [Fujishima 2005]
Thermal stability in Allium cepa: 20-40 °C (stable for at least 15 min) [Fujishima 2005]; 50 °C (inactivation) [Fujishima 2005]
Cloning in Allium cepa: expressed in Lolium perenne genotypes N2 and F6 [Gadegaard 2008]
Names used in Allium cepa: 6G-FFT [Benkeblia 2005, Gadegaard 2008]; 6(G)-fructosyltransferase/2,1-fructan:2,1-fructan 1-fructosyltransferase (bifunctional enzyme) [Gadegaard 2008]; fructan:fructan 6G-fructosyltransferase [Gadegaard 2008]

Protein in Lolium perenne: Q8S337 (cv. Bravo) [Lasseur 2006]; Q05G13 (cultivars Aurora and Perma) [Lasseur 2007]; Q8S337 (cultivar Aberystwyth S23) [Hisano 2008]; Q8S337 (Q8S337: perennial ryegrass) [Lasseur 2009]; Q8S337 [Lasseur 2011]; B0I1Q7, Q6F4N3 (B0I1Q7: isoform 6G-FFT2; Q6F4N3: isoform 6G-FFT1) [Rasmussen 2014]
Natural substrates and products in Lolium perenne: 1-kestose + 3 sucrose -> 3 neokestose + H2O [Lasseur 2009]; 4 1-kestose -> sucrose + 1G-kestotetraose + 6G-kestotetraose + H2O [Lasseur 2009]; Lolium perenne plants produce a majority of levan neoseries built on the 6G-kestotriose backbone, incubation with both sucrose and 6G-kestotriose allow the synthesis of 6G,6-kestotetraose [Lasseur 2011]
Substrates and products in Lolium perenne: the enzyme possesses both fructan:fructan 6G-fructosyltransferase and fructan:fructan 1-fructosyltransferase activities [Lasseur 2006]; sucrose + sucrose -> 1-kestotriose + ? [Lasseur 2006]; 1-kestose + 3 sucrose -> 3 neokestose + H2O [Lasseur 2007, Hisano 2008]; 1-kestose + 1-kestose -> D-sucrose + 1G-kestotetraose + 6G-kestotetraose (6G-FFT activity) [Lasseur 2009]; 1-kestose + sucrose -> D-sucrose + neokestose (6G-FFT activity) [Lasseur 2009]; 1-kestose + sucrose -> 1,1-kestotetraose + 1,6-kestotetraose (product: neither this fructan nor the subsequent mixed series is found in vivo in the tissues of Lolium perenne) [Lasseur 2011]; 1-kestose + sucrose -> 6G,6-kestotetraose [Lasseur 2011]; both 1-kestotriose and 6G-kestotriose acts as fructosyl acceptors, producing 1- and 6-kestotetraose (bifurcose) and 6G,6-kestotetraose, respectively. 1-Kestotriose is not a fructosyl donor since incubation with 1-kestotriose alone does not lead to the synthesis of a 6-linked fructan. Bifurcose formation ceases and 6G,6-kestotetraose is formed instead, when recombinant fructan:fructan 6G-fructosyltransferase, 6G-FFT, is introduced in the enzyme assay with sucrose and 1-kestotriose as substrates [Lasseur 2011]
Function in Lolium perenne: metabolism (the enzyme is required for fructan biosynthesis. In the second step, a 6G-FFT produces 6G-kestotriose, using 1-kestotriose as fructosyl donor and sucrose as fructosyl acceptor. In further steps, higher polymeric fructans are synthesized by a 1-FFT activity through beta(2-1)-linked chain elongation or by a 6-FT activity through beta(2-6)-linked chain elongation.The 6G-FFT from Lolium perenne also has 1-FFT activity) [Lasseur 2011]
Source tissue in Lolium perenne: leaf (the enzyme is predominantly expressed in the basal part of elongating leaves and leaf sheaths) [Lasseur 2006]; highly expressed in photosynthetically active tissues [Lasseur 2006]; leaf [Lasseur 2007]; leaf (elongating leaves, basal segment) [Lasseur 2011]; leaf blade (expression of isoform 6G-FFT1 is associated with low fructan concentrations and positively correlated with fructan exohydrolase gene expression) [Rasmussen 2014]; leaf blade (the relative expression of the fructan biosynthetic genes 1-SST and 6-SFT, encoding sucrose:sucrose 1-fructosyltransferase and sucrose:fructan 6-fructosyltransferase, respectively, and 6G-FFT/1-FFT isoform 6G-FFT 2 correlates positively with the accumulation of fructans in both blades and pseudostems. Isoform 6G-FFT 2 is highly expressed in cultivar E, that accumulatss the highest levels of fructans in this study) [Rasmussen 2014]; pseudostem (expression of isoform 6G-FFT1 is associated with low fructan concentrations and positively correlated with fructan exohydrolase gene expression) [Rasmussen 2014]; pseudostem (the relative expression of the fructan biosynthetic genes 1-SST and 6-SFT, encoding sucrose:sucrose 1-fructosyltransferase and sucrose:fructan 6-fructosyltransferase, respectively, and 6G-FFT/1-FFT isoform 6G-FFT 2 correlates positively with the accumulation of fructans in both blades and pseudostems. Isoform 6G-FFT 2 is highly expressed in cultivar E, that accumulatss the highest levels of fructans in this study) [Rasmussen 2014]
Variants in Lolium perenne: N340D/W343R (the mutant shows 6G-FFT and 1-FFT activities that hold the middle between those of the N340D and W343R single mutants) [Lasseur 2009]; S415N (the mutant shows slightly lower 6G-FFT/1-FFT activities, but the ratio between the main reaction products is not significantly affected) [Lasseur 2009]
pH optimum in Lolium perenne: 5.4 [Lasseur 2006]
pH range in Lolium perenne: 5-6 (pH 5.0: about 80% of maximal activity, pH 6.0: about 90% of maximal activity, pH 4.3: about 20% of maximal activity, pH 6.5: about 20% of maximal activity) [Lasseur 2006]
Temperature optimum in Lolium perenne: 30-35 °C [Lasseur 2006]
Temperature range in Lolium perenne: 20-40 °C (20°C: about 80% of maximal activity, 40°C: about 80% of maximal activity) [Lasseur 2006]
Stability in Lolium perenne: several attempts to purify 6G-FFT/1-FFT are unsuccessful, probably due to the instability of the enzyme and/or the rather low concentration in the yeasts expression medium [Lasseur 2009]
Cloning in Lolium perenne: heterologous expression in Pichia pastoris [Lasseur 2006]; expressed in Pichia pastoris strain X-33 [Hisano 2008]; expressed in Pichia pastoris [Lasseur 2009]; FFT phylogenetic tree [Lasseur 2011]
Purification in Lolium perenne: ammonium sulfate precipitation, several attempts (concanavalin A, Mono Q, Mono S) to further purify 6G-FFT/1-FFT are unsuccessful, probably due to the instability of the enzyme and/or the rather low concentration in the yeasts expression medium [Lasseur 2009]
Application in Lolium perenne: agriculture (the presence of distinct 6G-FFT sequence variants appears to be associated with the capacity of high sugar-content grasses to accumulate higher fructan levels particularly at warmer temperatures) [Rasmussen 2014]
Names used in Lolium perenne: 6G-FFT [Lasseur 2006, Lasseur 2007, Hisano 2008, Lasseur 2009, Lasseur 2011]; fructan:fructan 6G-fructosyltransferase/fructan:fructan 1-fructosyltransferase [Lasseur 2006, Lasseur 2009]; fructan:fructan 6G-fructosyltransferase [Lasseur 2007, Lasseur 2009, Lasseur 2011]; fructan-fructan 6G-fructosyltransferase [Hisano 2008]; 6G-FFT/1-FFT [Lasseur 2009]; 6G-FFT1 [Rasmussen 2014]; 6G-FFT2 [Rasmussen 2014]

Protein in Asparagus officinalis: studied in [Shiomi 1982, Shiomi 1981, Benkeblia 2010]; FT1 (Q5FC15) (expression in Pichia pastoris, enzyme has slight fructan:fructan 1-fructosyltransferase activity) [Ueno 2005]; FT1 (Q5FC15) (cultivar HLA-7) [Shiomi 2007]
Substrates and products in Asparagus officinalis: 1F,6G-di-beta-D-fructofuranosylsucrose + sucrose <=> 1-kestose + 1-kestose (product: reverse reaction) [Shiomi 1982]; neokestose + sucrose <=> 1-kestose + ? (product: reverse reaction, slow) [Shiomi 1982]; 1-kestose + 1-kestose -> ? [Shiomi 1981, Ueno 2005]; main products are inulin neoseries fructan, such as 1F,6G-di-beta-D-fructofuranosylsucrose and neokestose [Ueno 2005]; nystose + 1-kestose -> ? [Ueno 2005]; 1F(1-beta-D-fructofuranosyl)3 sucrose + sucrose -> 1F,6G-di-beta-D-fructofuranosylsucrose + ? [Shiomi 2007]
Inhibitors (-) in Asparagus officinalis: Ag+ [Shiomi 1981]; Hg2+ [Shiomi 1981]; p-chloromercuribenzoate [Shiomi 1981]
Specific activity in Asparagus officinalis: 136.8 µmol/min/mg (pH 5.5, 30°C) [Shiomi 1981]
Function in Asparagus officinalis: the enzyme activity varies slightly during storage of fresh spears in the dark at 10°C for 14 days, while the sugar content is rapidly lost, overview [Benkeblia 2010]
Source tissue in Asparagus officinalis: root [Shiomi 1981]; spear [Shiomi 2007]; stem (the enzyme activity varies slightly during storage of fresh spears in the dark at 10°C for 14 days, while the sugar content is rapidly lost, overview) [Benkeblia 2010]
Post-translational modification in Asparagus officinalis: glycoprotein (sequence contains six potential N-glycosilation sites) [Ueno 2005]
Subunits in Asparagus officinalis: x * 69000, SDS-PAGE [Shiomi 1981]; x * 68311, calculated [Ueno 2005]
Molecular weight in Asparagus officinalis: 69000 Da (x * 69000, SDS-PAGE) [Shiomi 1981]; 68311 Da (x * 68311, calculated) [Ueno 2005]
pH optimum in Asparagus officinalis: 5.5 [Shiomi 1981, Ueno 2005]
pI in Asparagus officinalis: 5.4 (calculated) [Ueno 2005]
pH stability in Asparagus officinalis: 5-6 [Shiomi 1981, Ueno 2005]
Thermal stability in Asparagus officinalis: 45 °C (20 min, pH 5.0-6.0, stable) [Shiomi 1981]; 37 °C (up to) [Ueno 2005]
Names used in Asparagus officinalis: AoFT1 [Ueno 2005]; 6G-FFT [Shiomi 2007, Benkeblia 2010]; fructan:fructan 6G-fructosyltransferase [Shiomi 2007]

Protein in Agave tequilana: genes Atq6G-FFT-1 and -2 [Cortes-Romero 2012]; studied in [Garcia-Perez 2016]
Substrates and products in Agave tequilana: 1-kestose -> ? [Cortes-Romero 2012]; 1-kestose + 3 sucrose -> 3 neokestose + H2O (product: plus a 4c tetrasaccharide moiety) [Cortes-Romero 2012]; the Atq6GFFT-1 consensus sequence is DPCG, Atq6GFFT-1 and Atq6G-1FFT-2 utilize primarily 1-kestose as a substrate, a Asn/Trp couple is involved in substrate recognition [Cortes-Romero 2012]; sucrose -> neokestose [Cortes-Romero 2012]
Activators (+) in Agave tequilana: sodium deoxycholate (10 mM, 12% increase in activity) [Garcia-Perez 2016]; Sodium dodecyl sulfate (10 mM, 96% increase in activity) [Garcia-Perez 2016]
Inhibitors (-) in Agave tequilana: Ag+ (10 mM, 50% inhibition) [Garcia-Perez 2016]; Hg2+ (10 mM, 56% inhibition) [Garcia-Perez 2016]
Function in Agave tequilana: metabolism (the enzyme is required for fructan biosynthesis) [Cortes-Romero 2012]
Source tissue in Agave tequilana: age-related expression of Atq6G-FFT-1 in 5 and 7 year old plants, overview [Cortes-Romero 2012]
Post-translational modification in Agave tequilana: glycoprotein (Atq6G-FFT-1 and Atq6G-FFT-2 contains each seven glycosylation sites) [Cortes-Romero 2012]
Subunits in Agave tequilana: x * 70700, about, Atq6G-FFT-1, sequence calculation, x * 69700, about, Atq6G-FFT-2, sequence calculation [Cortes-Romero 2012]; Atq6G-FFT-1 and Atq6G-FFT-2 sequence comparisons [Cortes-Romero 2012]
Molecular weight in Agave tequilana: 69700 Da (x * 70700, about, Atq6G-FFT-1, sequence calculation, x * 69700, about, Atq6G-FFT-2, sequence calculation) [Cortes-Romero 2012]; 70700 Da (x * 70700, about, Atq6G-FFT-1, sequence calculation, x * 69700, about, Atq6G-FFT-2, sequence calculation) [Cortes-Romero 2012]
Temperature optimum in Agave tequilana: 30 °C (assay at) [Cortes-Romero 2012]
pI in Agave tequilana: 5.11 (Atq6G-FFT-2, sequence calculation) [Cortes-Romero 2012]; 5.57 (Atq6G-FFT-1, sequence calculation) [Cortes-Romero 2012]
Cloning in Agave tequilana: genes Atq6G-FFT-1 and -2, DNA and amino acid sequence determination and analysis, expression in Pichia pastoris strain X-33 [Cortes-Romero 2012]
Names used in Agave tequilana: 6G-FFT [Cortes-Romero 2012, Garcia-Perez 2016]; Atq6G-FFT-1 [Cortes-Romero 2012]; Atq6G-FFT-2 [Cortes-Romero 2012]; fructan: fructan 6G-fructosyltransferase [Cortes-Romero 2012]

Protein in Triticum aestivum: var. Homeros [Verspreet 2013]
Substrates and products in Triticum aestivum: 1-kestotriose + sucrose -> 6G-kestotetraose + 1G-kestotetraose [Verspreet 2013]; 6G-kestotriose is formed by enzyme 6G-FFT, transferring fructose from 1-kestotriose to sucrose, while the 6G-kestotriose levels formed in the assays with added 1-kestotriose and sucrose are rather small. Rapid chain elongation of 6G-kestotriose into 1+6G-kestotetraose and possibly other higher degree of polymerization fructans [Verspreet 2013]
Function in Triticum aestivum: physiological function (fructan accumulation occurs mainly in the first 2 weeks after anthesis, and a maximal fructan concentration of 2.5 mg fructan per kernel is reached at 16 days after anthesis. Fructan synthesis is catalyzed by 1-SST (sucrose:sucrose 1-fructosyltransferase) and 6-SFT (sucrose:fructan 6-fructosyltransferase), and to a lesser extent by 1-FFT (fructan:fructan 1-fructosyltransferase). Despite the presence of 6G-kestotriose in wheat kernel extracts, the measured 6G-FFT (fructan:fructan 6G-fructosyltransferase) activity levels are low) [Verspreet 2013]
Source tissue in Triticum aestivum: kernel [Verspreet 2013]; kernel (developing from anthesis until maturity. 1+6G-Kestotetraose is formed at 5 days after anthesis with both sucrose and 1-kestotriose as substrate and also with sucrose as a single substrate) [Verspreet 2013]
Names used in Triticum aestivum: 6G-FFT [Verspreet 2013]

Protein in Lolium perenne Bravo: Q8S337 [Lasseur 2011]
Natural substrates and products in Lolium perenne Bravo: Lolium perenne plants produce a majority of levan neoseries built on the 6G-kestotriose backbone, incubation with both sucrose and 6G-kestotriose allow the synthesis of 6G,6-kestotetraose [Lasseur 2011]
Substrates and products in Lolium perenne Bravo: 1-kestose + sucrose -> 1,1-kestotetraose + 1,6-kestotetraose (product: neither this fructan nor the subsequent mixed series is found in vivo in the tissues of Lolium perenne) [Lasseur 2011]; 1-kestose + sucrose -> 6G,6-kestotetraose [Lasseur 2011]; both 1-kestotriose and 6G-kestotriose acts as fructosyl acceptors, producing 1- and 6-kestotetraose (bifurcose) and 6G,6-kestotetraose, respectively. 1-Kestotriose is not a fructosyl donor since incubation with 1-kestotriose alone does not lead to the synthesis of a 6-linked fructan. Bifurcose formation ceases and 6G,6-kestotetraose is formed instead, when recombinant fructan:fructan 6G-fructosyltransferase, 6G-FFT, is introduced in the enzyme assay with sucrose and 1-kestotriose as substrates [Lasseur 2011]

Protein in Agave tequilana azul: genes Atq6G-FFT-1 and -2 [Cortes-Romero 2012]
Substrates and products in Agave tequilana azul: 1-kestose -> ? [Cortes-Romero 2012]; 1-kestose + 3 sucrose -> 3 neokestose + H2O (product: plus a 4c tetrasaccharide moiety) [Cortes-Romero 2012]; the Atq6GFFT-1 consensus sequence is DPCG, Atq6GFFT-1 and Atq6G-1FFT-2 utilize primarily 1-kestose as a substrate, a Asn/Trp couple is involved in substrate recognition [Cortes-Romero 2012]; sucrose -> neokestose [Cortes-Romero 2012]

References:
[Benkeblia 2003] Benkeblia, N.; Onodera, S.; Shiomi, N. Effect of temperature and storage time on fructosyltransferase activities (1-FFT and 6G-FFT) in onion bulb tissues (2003), Acta Agric. Scand. Sect. B, 53, 211-214.
[Fujishima 2005] Fujishima, M.; Sakai, H.; Ueno, K.; Takahashi, N.; Onodera, S.; Benkeblia, N.; Shiomi, N. Purification and characterization of a fructosyltransferase from onion bulbs and its key role in the synthesis of fructo-oligosaccharides in vivo (2005), New Phytol., 165, 513-524.
[Shiomi 1982] Shiomi, N. Reverse reactions of fructosyl transfer catalyzed by asparagus 6G-fructosyltransferase (1982), Carbohydr. Res., 106, 166-169.
[Shiomi 1981] Shiomi, N. Purification and characterization of 6G-fructosyltransferase from the roots of asparagus (Asparagus officinalis L.) (1981), Carbohydr. Res., 96, 281-292.
[Benkeblia 2005] Benkeblia, N.; Ueno, K.; Onodera, S.; Shiomi, N. Variation of fructooligosaccharides and their metabolizing enzymes in onion bulb (Allium cepa L. cv. Tenshin) during long-term storage (2005), J. Food Sci., 70, S208-S214.
[Ritsema 2003] Ritsema, T.; Joling, J.; Smeekens, S. Patterns of fructan synthesized by onion fructan:fructan 6G-fructosyltransferase expressed in tobacco BY2 cells. Is fructan:fructan 1-fructosyltransferase needed in onion? (2003), New Phytol., 160, 61-67.
[Ueno 2005] Ueno, K.; Onodera, S.; Kawakami, A.; Yoshida, M.; Shiomi, N. Molecular characterization and expression of a cDNA encoding fructan:fructan 6G-fructosyltransferase from asparagus (Asparagus officinalis) (2005), New Phytol., 165, 813-824.
[Vijn 1997] Vijn, I.; van Dijken, A.; Sprenger, N.; van Dun, K.; Weisbeek, P.; Wiemken, A.; Smeekens, S. Fructan of the inulin neoseries is synthesized in transgenic chicory plants (Cichorium intybus L.) harbouring onion (Allium cepa L.) fructan:fructan 6G-fructosyltransferase (1997), Plant J., 11, 387-398.
[Ritsema 2004] Ritsema, T.; Verhaar, A.; Vijin, I.; Smeekens, S. Fructosyltransferase mutants specify a function for the beta-fructosidase motif of the sucrose-binding box in specifying the fructan type synthesized (2004), Plant Mol. Biol., 54, 853-863.
[Ritsema 2005] Ritsema, T.; Verhaar, A.; Vijn, I.; Smeekens, S. Using natural variation to investigate the function of individual amino acids in the sucrose-binding box of fructan:fructan 6G-fructosyltransferase (6G-FFT) in product formation (2005), Plant Mol. Biol., 58, 597-607.
[Lasseur 2006] Lasseur, B.; Lothier, J.; Djoumad, A.; De Coninck, B.; Smeekens, S.; Van Laere, A.; Morvan-Bertrand, A.; Van den Ende, W.; Prudhomme, M.P. Molecular and functional characterization of a cDNA encoding fructan:fructan 6G-fructosyltransferase (6G-FFT)/fructan:fructan 1-fructosyltransferase (1-FFT) from perennial ryegrass (Lolium perenne L.) (2006), J. Exp. Bot., 57, 2719-2734.
[Lasseur 2007] Lasseur, B.; Lothier, J.; Morvan-Bertrand, A.; Escobar-Guttierez, A.; Humphreys, M.O.; Prudhomme, M. Impact of defoliation frequency on regrowth and carbohydrate metabolism in contrasting varieties of Lolium perenne (2007), Funct. Plant Biol., 34, 418-430.
[Shiomi 2007] Shiomi, N.; Benkeblia, N.; Onodera, S.; Omori, T.; Takahashi, N.; Fujishima, M.; Yoshihira, T.; Kosaka, S. Saccharide and fructooligosaccharide contents, and invertase, 1-KHE, 1-SST, 1-FET and 6G-FFT activities in green asparagus spears during storage: effects of temperature and spear portion (2007), J. Appl. Glycosci., 54, 187-194.
[Gadegaard 2008] Gadegaard, G.; Didion, T.; Folling, M.; Storgaard, M.; Andersen, C.H.; Nielsen, K.K. Improved fructan accumulation in perennial ryegrass transformed with the onion fructosyltransferase genes 1-SST and 6G-FFT (2008), J. Plant Physiol., 165, 1214-1225.
[Hisano 2008] Hisano, H.; Kanazawa, A.; Yoshida, M.; Humphreys, M.O.; Iizuka, M.; Kitamura, K.; Yamada, T. Coordinated expression of functionally diverse fructosyltransferase genes is associated with fructan accumulation in response to low temperature in perennial ryegrass (2008), New Phytol., 178, 766-780.
[Lasseur 2009] Lasseur, B.; Schroeven, L.; Lammens, W.; Le Roy, K.; Spangenberg, G.; Manduzio, H.; Vergauwen, R.; Lothier, J.; Prudhomme, M.P.; Van den Ende, W. Transforming a fructan:fructan 6G-fructosyltransferase from perennial ryegrass into a sucrose:sucrose 1-fructosyltransferase (2009), Plant Physiol., 149, 327-339.
[Benkeblia 2010] Benkeblia, N.; Shiomi, N. Variation of fructooligosaccharide contents, invertase, 1-KHE, 1-SST, 1-FFT and 6G-FFT activities in green Asparagus spears stored at 10°C (2010), Acta Hortic., 877, 1309-1316.
[Lasseur 2011] Lasseur, B.; Lothier, J.; Wiemken, A.; Van Laere, A.; Morvan-Bertrand, A.; Ende, W.V.; Prudhomme, M.P. Towards a better understanding of the generation of fructan structure diversity in plants: molecular and functional characterization of a sucrose:fructan 6-fructosyltransferase (6-SFT) cDNA from perennial ryegrass (Lolium perenne) (2011), J. Exp. Bot., 62, 1871-1885.
[Cortes-Romero 2012] Cortes-Romero, C.; Martinez-Hernandez, A.; Mellado-Mojica, E.; Lopez, M.G.; Simpson, J. Molecular and functional characterization of novel fructosyltransferases and invertases from Agave tequilana (2012), PLoS ONE, 7, e35878.
[Garcia-Perez 2016] Garcia-Perez, M.; Lopez, M. Factors affecting fructosyltransferases and fructan exohydrolase activities in Agave tequilana Weber var. azul (2016), J. Plant Biochem. Biotechnol., 25, 147-154.
[Rasmussen 2014] Rasmussen, S.; Parsons, A.J.; Xue, H.; Liu, Q.; Jones, C.S.; Ryan, G.D.; Newman, J.A. Transcript profiling of fructan biosynthetic pathway genes reveals association of a specific fructosyltransferase isoform with the high sugar trait in Lolium perenne (2014), J. Plant Physiol., 171, 475-485.
[Verspreet 2013] Verspreet, J.; Cimini, S.; Vergauwen, R.; Dornez, E.; Locato, V.; Le Roy, K.; De Gara, L.; Van den Ende, W.; Delcour, J.A.; Courtin, C.M. Fructan metabolism in developing wheat (Triticum aestivum L.) kernels (2013), Plant Cell Physiol., 54, 2047-2057.